EIF4E2 (eukaryotic translation initiation factor 4E family member 2)
Signalling relations curated in SPIKE. Organism: Homo sapiens.

Interacts with: EIF4EBP1 (Y2H) [PMID 17145710]; KRTAP4-12 (IP) [PMID 16189514, 16713569]; EIF4EBP3 (IP) [PMID 16189514]; YWHAZ [PMID 15161933]; EIF4ENIF1 (IP) [PMID 16189514, 16713569]; TRAF6 (Y2H) [PMID 17145710, 17353931]; KRT20 (IP) [PMID 16189514]